1-deoxy-D-xylulose 5-phosphate biosynthesis in Serratia proteamaculans (strain 568)

Class: Metabolic intermediate biosynthesis

Sub-pathway: 1-deoxy-D-xylulose 5-phosphate from D-glyceraldehyde 3-phosphate and pyruvate
Step 1 of 1: 1-deoxy-D-xylulose-5-phosphate synthase, gene dxs (Spro_1078), UniProt A8GAP2, EC 2.2.1.7
  D-glyceraldehyde 3-phosphate + pyruvate + H(+) = 1-deoxy-D-xylulose 5-phosphate + CO2 [RHEA:12605]
  Cofactors: Mg(2+), thiamine diphosphate
  Evidence for the pathway: by sequence model
